An enzyme

This enzyme is Deleted entry.
EC 4.2.1.71
Class: Lyases > Carbon-oxygen lyases > Hydro-lyases

Comment
  Deleted entry: acetylenecarboxylate hydratase. This enzyme is identical to EC 4.2.1.27, acetylenecarboxylate hydratase

History
  EC 4.2.1.71 created 1978, modified 1989, modified 2000, deleted 2004
